Organism: Homo sapiens
Source: OmniPath, functional category of intercellular communication
Parent category: secreted peptidase

Members (16):
1. AEBP1, CPA1, CPA2, CPA4, CPA5, CPA6, CPB1, CPB2, CPE, CPN1, CPN2, CPQ, CPXM1, CPXM2, CPZ, SCPEP1

Category: m14 carboxypeptidase